Text mining of the figure suggests these Homo sapiens genes: EEA1, SMAD7, PPIC

Caption: Representative image of the participation of SARA in the TGF-β signaling pathway. Once the receptor complex has been endocytosed with the TGF-β ligand, SARA binds to TβRI and recruits Smad2/3, and this is phosphorylated. Then, Smad2/3 binds to Smad4, and together they translocate to the nucleus and modulate the expression of target genes. On the other hand, the complex formed by Smad7-GADD34-PP1c acts as a negative regulator of the route, dephosphorylating TβRI.
Paper: New Player in Endosomal Trafficking: Differential Roles of Smad Anchor for Receptor Activation (SARA) Protein. Victoria Rozés-Salvador, et al. Mol Cell Biol. 2018 Dec 15;38(24):e00446-18. PMC6275186, F2
Pathway figure: Representative image of the participation of SARA in the TGFB signaling pathway
